A biosynthetic gene cluster
Organism: Micromonospora chalcea (NCBI taxon 1874)
Biosynthetic class: PKS
Locus: EU443633.1
Annotation: completeness unknown, quality questionable.

Genes, in cluster order
ACB37719.1 (134 aa, + strand): unknown
ACB37720.1 (296 aa, + strand): ATPase-like protein
ACB37721.1 (186 aa, + strand): putative two-component response regulator. predicted role: regulatory
ACB37722.1 (1031 aa, - strand): DNA polymerase III alpha subunit. predicted role: other
ACB37723.1 (370 aa, + strand): glycosyltransferase. predicted role: biosynthetic, additional; domains MGT
ACB37724.1 (186 aa, + strand): possible flavoprotein oxidoreductase. predicted role: biosynthetic, additional
ACB37725.1 (109 aa, - strand): unknown
ACB37726.1 (146 aa, + strand): biotin-requiring enzyme
ACB37727.1 (267 aa, + strand): putative pathway specific activator. predicted role: regulatory
ACB37728.1 (200 aa, + strand): bifunctional NDP-hexose 3,5- (or 5-) epimerase/putative dTDP-4-keto-6-deoxyglucose-2,3-dehydratase. predicted role: biosynthetic, additional; domains dTDP_sugar_isom
ACB37729.1 (332 aa, + strand): 3-ketoreductase. predicted role: biosynthetic, additional
ACB37730.1 (392 aa, - strand): glycosyltransferase. predicted role: biosynthetic, additional; domains MGT
ACB37731.1 (263 aa, - strand): methyltransferase. predicted role: biosynthetic, additional
ACB37732.1 (380 aa, + strand): aminotransferase. predicted role: biosynthetic, additional; domain order Aminotran_5
ACB37733.1 (374 aa, + strand): O-acyltransferase. predicted role: biosynthetic, additional
ACB37734.1 (295 aa, + strand): glucose-1-phosphate thymidyltransferase. predicted role: biosynthetic, additional; domains NTP_transf_3
ACB37735.1 (332 aa, + strand): dTDP-glucose 4,6-dehydratase. predicted role: biosynthetic, additional; domain order NAD_binding_4
ACB37736.1 (434 aa, + strand): putative flavoprotein. predicted role: biosynthetic; domains CaiA, Acyl-CoA_dh_N, Acyl-CoA_dh_M, Acyl-CoA_dh_1
ACB37737.1 (373 aa, + strand): NDP-deoxyhexose 3-aminotransferase. predicted role: biosynthetic, additional; domain order Aminotran_5
ACB37738.1 (414 aa, + strand): methyltransferase
ACB37739.1 (164 aa, + strand): unknown
ACB37740.1 (6305 aa, + strand): putative type I polyketide synthase. predicted role: biosynthetic; domain order PKS_KS(Hybrid-KS) - PKS_AT - ACP - PKS_KS(Modular-KS) - PKS_AT - PKS_DH - PKS_KR - PKS_PP - PKS_KS(Modular-KS) - PKS_AT - PKS_DH - PKS_KR - PKS_PP - PKS_KS(Modular-KS) - PKS_AT - PKS_DH - PKS_KR - PKS_PP - PKS_Docking_Cterm
ACB37741.1 (7007 aa, + strand): putative type I polyketide synthase. predicted role: biosynthetic; domain order PKS_Docking_Nterm - PKS_KS(Modular-KS) - PKS_AT - PKS_DH - PKS_KR - ACP - PKS_KS(Modular-KS) - PKS_AT - PKS_DH - PKS_KR - PKS_PP - PKS_KS(Modular-KS) - PKS_AT - PKS_DH - PKS_KR - PKS_PP - PKS_KS(Modular-KS) - PKS_AT - PKS_DH - PKS_KR - ACP - PKS_Docking_Cterm
ACB37742.1 (1818 aa, + strand): putative type I polyketide synthase. predicted role: biosynthetic; domain order PKS_KS(Modular-KS) - PKS_AT - PKS_DH - PKS_KR - ACP - PKS_Docking_Cterm
ACB37743.1 (1537 aa, + strand): putative type I polyketide synthase. predicted role: biosynthetic; domain order PKS_Docking_Nterm - PKS_KS(Modular-KS) - PKS_AT - PKS_KR - ACP
ACB37744.1 (491 aa, + strand): FAD-dependent oxygenase. predicted role: biosynthetic, additional; domains DAO
ACB37745.1 (350 aa, + strand): 3-oxoacyl-ACP synthase III. predicted role: biosynthetic, additional; domains fabH
ACB37746.1 (633 aa, + strand): FKbH-like protein. predicted role: biosynthetic, additional; domain order FkbH
ACB37747.1 (75 aa, + strand): acyl carrier protein. predicted role: biosynthetic, additional; domain order PP-binding
ACB37748.1 (583 aa, + strand): 2-oxoacid dehydrogenase/acyltransferase
ACB37749.1 (201 aa, - strand): TetR-family transcriptional regulator. predicted role: regulatory
ACB37750.1 (398 aa, + strand): glycosyltransferase. predicted role: biosynthetic, additional; domains MGT
ACB37751.1 (379 aa, + strand): glycosyltransferase. predicted role: biosynthetic, additional; domains MGT
ACB37752.1 (505 aa, - strand): dehydrogenase. predicted role: biosynthetic, additional
ACB37753.1 (254 aa, - strand): putative thioesterase. predicted role: biosynthetic, additional; domain order Thioesterase
ACB37754.1 (487 aa, - strand): 2,3-hexose dehydratase
ACB37755.1 (3953 aa, + strand): putative type I polyketide synthase. predicted role: biosynthetic; domain order PKS_Docking_Nterm - PKS_KS(Modular-KS) - PKS_AT - PKS_DH - PKS_ER - PKS_KR - PKS_PP - PKS_KS(Modular-KS) - PKS_AT - PKS_DH - PKS_KR - ACP - PKS_Docking_Cterm
ACB37756.1 (269 aa, - strand): putative oxidoreductase. predicted role: biosynthetic, additional
ACB37757.1 (490 aa, - strand): putative multidrug export protein. predicted role: transport
ACB37758.1 (275 aa, + strand): putative M23 peptidase domain protein
ACB37759.1 (222 aa, + strand): unknown
ACB37760.1 (132 aa, + strand): hypothetical protein
ACB37761.1 (106 aa, + strand): regulatory protein. predicted role: regulatory
ACB37762.1 (243 aa, + strand): putative Co/Zn/Cd cation transporter-like protein
ACB37763.1 (148 aa, - strand): putative alpha/beta hydrolase fold protein

References: PMID 18586939

This cluster makes tetrocarcin A (MIBiG BGC0000162).

Compounds
tetrocarcin A: C41H54N2O13, 782.3626 Da; SMILES C[C@H]1C[C@@H]([C@@H]([C@@H]2[C@@H]1[C@]3([C@@H](C=C2)/C(=C\C[C@@H](/C(=C/[C@@H]4[C@H](C=C(CC45C(=O)C(=C(O5)O)C3=O)C=O)O)/C)O[C@H]6C[C@]([C@H]([C@H](O6)C)NC(=O)OC)(C)[N+](=O)[O-])/C)C)O)C; bioactivity: antibacterial, cytotoxic; database ids pubchem:6441953